Zymomonas mobilis ZM4 (BioModels BIOMD0000001088): Galactose metabolism
Organism: Zymomonas mobilis
1 reaction and 2 genes.
The model assigns no subsystems; reactions are grouped by the KEGG pathway of their KEGG reaction, so a group may be only a fragment of its pathway.

reaction | equation | compartment | EC | gene rule | PMID
R00801: beta-fructofuranosidase | external H2O;Water + external Sucrose; Cane sugar; Saccharose; 1-alpha-D-Glucopyranosyl-2-beta-D-fructofuranoside → external D-Glucose; Grape sugar; Dextrose; Glucose; D-Glucopyranose + external D-Fructose; Levulose; Fruit sugar; D-arabino-Hexulose | extracellular | 3.2.1.26 | P0DJA4 [ZMO0375] and P0DJA7 [ZMO0942] | -

Genes: P0DJA4, P0DJA7